Relations of Homo sapiens FAM78B in Comparative Toxicogenomics Database, through Pathway Commons

FAM78B is affected by O-methyleugenol [PMID 32234424]; Resveratrol [PMID 23557933]; all-trans-retinoic acid [PMID 23724009]; arsenite(3-) [PMID 23974009]; benzo[a]pyrene [PMID 27901495, 32234424]; bisphenol A [PMID 31601247]; cisplatin [PMID 19561079]; fulvestrant [PMID 31601247]; nickel atom [PMID 24768652]; paracetamol [PMID 29067470]; triclosan [PMID 30510588]; valproic acid [PMID 29154799].